Type: protein
Organism: Homo sapiens

Targets:
- [this protein] up-regulates the quantity of acetyl-CoA(4-) (small molecule) by chemical modification. PMID 10843999
- [this protein] down-regulates the quantity of acetate (small molecule) by chemical modification. PMID 10843999
- [this protein] down-regulates the quantity of coenzyme A(4-) (small molecule) by chemical modification. PMID 10843999

Regulator: ACSS1
Identifier: Q9NUB1
Protein name: Acetyl-coenzyme A synthetase 2-like, mitochondrial